# NadQ regulon

Organism: Caulobacter segnis ATCC 21756
Source: RegPrecise 3
Regulator type: Transcription factor
Regulation mode: repressor
Size: 6 genes in 3 operons
Method: comparative genomics reconstruction; positions are relative to the first gene's start codon

Regulated operons:
- proA-nadD. Site: TAAGCCTCAACCTGAGCATAA at -41 (score 5). Genes: proA (Cseg_0251): Gamma-glutamyl phosphate reductase (EC 1.2.1.41); nadD (Cseg_0250): Nicotinate-nucleotide adenylyltransferase (EC 2.7.7.18) ## bacterial NadD family.
- nadA-nadB-nadC. Sites: TTATGCTCAGTTTCAGCATAA at -103 (score 6.3); AAATGCTCACTTTGAGCATAA at -32 (score 6.1). Genes: nadA (Cseg_3422): Quinolinate synthetase (EC 4.1.99.-); nadB (Cseg_3423): L-aspartate oxidase; nadC (Cseg_3424): Quinolinate phosphoribosyltransferase [decarboxylating] (EC 2.4.2.19).
- nadE. Site: TTATGCTCACTTTCAGCATAA at -33 (score 6.3). Genes: nadE (Cseg_4105): NAD synthetase (EC 6.3.1.5) / Glutamine amidotransferase chain of NAD synthetase.

Biological process: NAD biosynthesis
Regulator family: NadQ
Regulator locus tag: Cseg_1929
Regulog: NadQ - Caulobacterales
